Postulated metabolic pathway for the processing of 1,2,4-trichlorobenzene after conjugation with glutathione in rats (according to Kato et al. (1993) and Bakke et al. (1992))
Trichlorobenzene (all isomers). Andrea Hartwig, et al. MAK Collect Occup Health Saf. 2025 Jun 30;10(2). PMC12462665, F3

Candidate Mus musculus genes, from OCR of the figure and alias matching: ci, gs, Gs
